PCED1B-AS1 (Homo sapiens): relations recorded in Comparative Toxicogenomics Database

PCED1B-AS1 is affected by paraoxon [PMID 24413757].